CS (Homo sapiens): relations recorded in PathBank
Pathway Commons derived these pairs by rule from the database's reactions. Any PMIDs belong to those reactions, and may not test the pair.

CS catalyses a step that follows the step catalysed by ACAA2 [PMID 7649996, 7775433, 7923814, 9469587, 9568246, 9819701 and 10 more]; ACAT1 [PMID 676035, 3709573, 6824331, 9792662, 9809442, 9933076 and 5 more]; ACAT2; ACSS1 [PMID 4326157, 6824331, 9792662, 9809442, 9933076, 11150295 and 6 more]; ACSS2; ALDH6A1 [PMID 1527093, 6418146, 9933076, 10947204, 16006620]; HADHA [PMID 1550553, 6824331, 9792662, 9809442, 25537779, 28887308 and 1 more]; HADHB [PMID 1550553, 6824331, 7649996, 7775433, 7923814, 9469587 and 17 more]; HMGCL [PMID 6824331, 8440722, 9792662, 9809442, 9933076, 11129331 and 4 more]; MDH2 [PMID 6824331, 9792106, 9792662, 9809442, 9933076, 15565635 and 8 more].
CS catalyses a step that precedes the step catalysed by ACAA2 [PMID 7649996, 7775433, 7923814, 9469587, 9568246, 9819701 and 10 more]; ACADSB; ACAT1 [PMID 676035, 3709573, 6824331, 9792662, 9809442, 9933076 and 5 more]; ACAT2; ACSM1 [PMID 3297476, 6824331, 9792662, 9809442, 9933076, 10434065 and 6 more]; ACSM2B [PMID 3705620, 5862532, 6824331, 9792662, 9809442, 10434065 and 5 more]; ACSS1 [PMID 4326157, 6824331, 9792662, 9809442, 9933076, 11150295 and 6 more]; ACSS2; ACSS3 [PMID 6824331, 9792662, 9809442, 16788062, 17762044, 25537779 and 2 more]; ALDH6A1 [PMID 1527093, 6418146, 6824331, 9792662, 9809442, 9933076 and 5 more]; BCKDHA [PMID 1429740, 2188967, 2914958, 6824331, 7918575, 9792662 and 9 more]; BCKDHB [PMID 1429740, 2188967, 2699399, 2914958, 6824331, 7918575 and 11 more]; DBT [PMID 1429740, 2188967, 2914958, 6824331, 7918575, 9792662 and 9 more]; HADHA [PMID 1550553, 6824331, 9792662, 9809442, 25537779, 28887308 and 1 more]; HADHB [PMID 1550553, 6824331, 7649996, 7775433, 7923814, 9469587 and 17 more].